Pathway figure: PTEN-PI3K-AKT-mTOR pathway and therapeutic targets
Paper: PTEN mutations in autism spectrum disorder and congenital hydrocephalus: developmental pleiotropy and therapeutic targets. Tyrone DeSpenza, et al. Trends Neurosci. ;44(12):961-976. PMC8692171, F1
Text mining of the figure suggests these Homo sapiens genes: PKD1, PTEN, TSC1, TSC2, RHEB, SGK1

Caption: Activation of PI3K-AKT signaling can occur by binding of growth factors, hormones, or cytokines to receptor tyrosine kinases (RTK), leading to activation of phosphatidylinositol 3-phosphate kinase (PI3K). PI3K phosphorylates phosphatidylinositol-4,5-bisphosphate (PIP2), generating phosphatidylinositol 3,4,5-trisphosphate (PIP3), leading to the activation of AKT by phosphorylation at Thr308 (p-AKT). PTEN opposes the effect of PI3K by hydrolyzing PIP3 to PIP2. p-AKT deactivates glycogen synthase kinase-3 β (GSK3β), which is a negative regulator of β-catenin, and suppresses the tuberous sclerosis complex (TSC1/TSC2), a negative regulator of mTORC1. mTORC1 suppresses eukaryotic translation initiation factor 4E-binding protein (4EBP1) and activates p-S6, leading to increased protein translation. mTORC2 modulates cytoskeletal remodeling and ion channel activation and leads to phosphorylation of AKT at Ser473. Pharmacological treatment with LY294002 and BKM120 inhibits PI3K activity. AZD5363 inhibits AKT. Rapamycin inhibits mTORC1 activity. Abbreviations: AKT, protein kinase B; AMPK, AMP-activated protein kinase; mTOR, mammalian target of rapamycin; mTORC1, mammalian target of rapamycin complex 1; mTORC2, mammalian target of rapamycin complex 2; PTEN, phosphatase and tensin homolog; PKD1, polycystin 1; LKB1, liver kinase B1; SGK1, serum/glucocorticoid regulated kinase 1.
